One subsystem of OptFlux repository model iOD907, a genome-scale metabolic model of Kluyveromyces lactis NRRL Y-1140: 2 reactions and 5 genes.

1. R05231 C3 (6-Hydroxyhexanoicacid+NADP+<=>Adipatesemialdehyde+NADPH+H+), EC 1.1.1.2
   C06103_6-Hydroxyhexanoic acid_C6H12O3 + C00006 NADP+ ⇌ C00005 NADPH + C00080 H+ + C06102_Adipate semialdehyde_C6H10O3  (cytoplasmic)
   Genes: ADH3_KLLA0B09064g or ADH4_KLLA0F13530g or ADH6_KLULA_KLLA0E19889g or ARI1_KLULA_KLLA0D11000g

2. R05099 C3 (Adipatesemialdehyde+NADP++H2O<=>Adipate+NADPH+H+), EC 1.2.1.4, 1.2.1.63
   C00001 H2O + C00006 NADP+ + C06102_Adipate semialdehyde_C6H10O3 ⇌ C06104 Adipate + C00005 NADPH + C00080 H+  (cytoplasmic)
   Genes: ALD6_KLULA_KLLA0E23057g

Subsystem: Caprolactam degradation